Data on one enzyme class from the literature (BRENDA)
Reaction: GalNAcalpha1-3(Fucalpha1-2)Galbeta1-4GlcNAcbeta1-3Galbeta1-4Glc-R + H2O = GalNAcalpha1-3(Fucalpha1-2)Galbeta + GlcNAcbeta1-3Galbeta1-4Glc-R

Kobata, A.; Takasaki, S. endo-beta-Galactosidase and endo-alpha-N-acetylgalactosaminidase from Diplococcus pneumoniae (1978), Methods Enzymol., 50, 560-584.
Organisms: Streptococcus pneumoniae
Substrates and products: Galalpha1-3(Fucalpha1-2)Galbeta1-4(Fucalpha1-3)GlcNAcbeta1-3-hexene-1,2,5,6-tetrol + H2O -> ?; Galalpha1-3(Fucalpha1-2)Galbeta1-4GlcNAcbeta1-3-hexene-1,2,5,6-tetrol + H2O -> ?; GalNAcalpha1-3(Fucalpha1-2)Galbeta1-4Glc + H2O -> ?; GalNAcalpha1-3(Fucalpha1-2)Galbeta1-4GlcNAcbeta1-3-hexene-1,2,5,6-tetrol + H2O -> ?; acts specifically on the oligosaccharides with blood group A and B antigenic determinants composed of type 2 chains: the A determinant present in erythrocyte glycoproteins is completely hydrolyzed
Inhibitors (-): Ag2SO4 (3 mM, 82% inhibition); Cys (3.3 mM, 15 min at 37°C, 52% inhibition); HgCl2 (3 mM, 98.6% inhibition); PCMB (3.3 mM, 15 min at 37°C, 88% inhibition)
KM: 0.068 mM for GalNAcalpha1-3(Fucalpha1-2)Galbeta1-4GlcNAcbeta1-3-hexene-1,2,5,6-tetrol; 0.13 mM for GalNAcalpha1-3(Fucalpha1-2)Galbeta1-4Glc; 0.36 mM for Galalpha1-3(Fucalpha1-2)Galbeta1-4GlcNAcbeta1-3-hexene-1,2,5,6-tetrol; 0.67 mM for Galalpha1-3(Fucalpha1-2)Galbeta1-4(Fucalpha1-3)GlcNAcbeta1-3-hexene-1,2,5,6-tetrol
Specific activity: 0.162 µmol/min/mg
Source tissue: culture medium
pH optimum: 6

Mueller, T.J.; Li, Y.T.; Morrison, M. Effect of endo-beta-galactosidase on intact human erythrocytes (1979), J. Biol. Chem., 254, 8103-8106.
Organisms: Citrobacter freundii
Substrates and products: treatment of human erythrocytes with the enzyme converts protein 3, the anion transporter of the erythrocyte, to a more compact staining band

Fukuda, M.; Fukuda, M.N.; Hakomori, S.I. Developmental change and genetic defect in the carbohydrate structure of band 3 glycoprotein of human erythrocyte membrane (1979), J. Biol. Chem., 254, 3700-3703.
Organisms: Citrobacter freundii
Substrates and products: band 3 glycopeptide of cord and i variant adult human erythrocytes are hydrolyzed to mostly small oligosaccharides by endo-beta-galactosidase from Escherichia freundii, whereas that of normal adult produces a number of oligosaccharides with various sizes which is caused by branched structures

Fukuda, M.N. Isolation and characterization of a new endo-beta-galactosidase from Diplococcus pneumoniae (1985), Biochemistry, 24, 2154-2163.
Organisms: Streptococcus pneumoniae
Substrates and products: lactosaminoglycan + H2O -> small oligosaccharides + residual glycopeptide; hydrolyzes linear N-acetyllactosamine repeating structures in glycolipids and glycopeptides to release oligosaccharides. Branched lactosaminyl glycolipids and H-antigenic glycolipids are resistant to endo-beta-galactosidase DII, even when linear structure is present at the inner part. The enzyme releases mostly small oligosaccharides from substrates, stepwise release from the nonreducing terminal. No degradation of keratan sulfate

Takasaki, S.; Kobata, A. Purification and characterization of an endo-beta-galactosidase produced by Diplococcus pneumoniae (1976), J. Biol. Chem., 251, 3603-3609.
Organisms: Streptococcus pneumoniae
Substrates and products: blood group substance A + H2O -> GalNAcalpha1-3(Fucalpha1-2)Gal + Galalpha1-3(Fucalpha1-2)Gal + ? (degradation of blood type A determinant); blood group substance B + H2O -> ? (degradation of blood type B determinant); Galalpha1-3(Fucalpha1-2)Galbeta1-4(Fucalpha1-3)GlcNAcbeta1-3-hexene-1,2,5,6-tetrol + H2O -> ?; Galalpha1-3(Fucalpha1-2)Galbeta1-4GlcNAcbeta1-3-hexene-1,2,5,6-tetrol + H2O -> ?; GalNAcalpha1-3(Fucalpha1-2)Galbeta1-4Glc + H2O -> ?; GalNAcalpha1-3(Fucalpha1-2)Galbeta1-4GlcNAcbeta1-3-hexene-1,2,5,6-tetrol + H2O -> ?
Inhibitors (-): Ag2SO4 (3 mM, 82% inhibition); Cys (3.3 mM, 15 min at 37°C, 52% inhibition); HgCl2 (3 mM, 98.6% inhibition); PCMB (3.3 mM, 15 min at 37°C, 88% inhibition)
KM: 0.068 mM for GalNAcalpha1-3(Fucalpha1-2)Galbeta1-4GlcNAcbeta1-3-hexene-1,2,5,6-tetrol; 0.13 mM for GalNAcalpha1-3(Fucalpha1-2)Galbeta1-4Glc; 0.36 mM for Galalpha1-3(Fucalpha1-2)Galbeta1-4GlcNAcbeta1-3-hexene-1,2,5,6-tetrol; 0.67 mM for Galalpha1-3(Fucalpha1-2)Galbeta1-4(Fucalpha1-3)GlcNAcbeta1-3-hexene-1,2,5,6-tetrol
Specific activity: 0.162 µmol/min/mg
pH optimum: 6
pH range: 5-7.5 (pH 5.0: about 20% of maximal activity, pH 7.5: about 25% of maximal activity)

Fukuda, M.N.; Fukuda, M.; Hakomori, S.i. Cell surface modification by endo-beta-galactosidase. Change of blood group activities and release of oligosaccharides from glycoproteins and glycosphingolipids of human erythrocytes (1979), J. Biol. Chem., 254, 5458-5465.
Organisms: Citrobacter freundii
Substrates and products: directly modifies specific cell surface glycoconjugates: abolishment of Ii-antigenic activity, decrease of the reactivity with anti-ABH blood group and anti-paragloboside antibodies, a slight but distinct increase of the reactivity with anti-lacto-N-triosylceramide antibodies, no change of the reactivity with anti-globoside antibodies

Scudder, P.; Lawson, A.M.; Hounsell, E.F.; Carruthers, R.A.; Childs, R.A.; Feizi, T. Characterisation of oligosaccharides released from human-blood-group O erythrocyte glycopeptides by the endo-beta-galactosidase of Bacteroides fragilis. A study of the enzyme susceptibility of branched poly(N-acetyllactosamine) structures (1987), Eur. J. Biochem., 168, 585-593.
Organisms: Bacteroides fragilis
Substrates and products: blood group O glycopeptide + H2O -> GlcNAcbeta1-3Gal-ol + Galbeta1-4GlcNAcbeta1-3Gal-ol + Fucalpha1-2Galbeta1-4GlcNAcbeta1-3Gal-ol + GlcNAcbeta1-6[GlcNAcbeta1-3]Galbeta1-4GlcNAcbeta1-3Gal-ol + Galbeta1-4GlcNAcbeta1-6[GlcNAcbeta1-3]Galbeta1-4GlcNAcbeta1-3Gal-ol + GlcNAcbeta1-6[Galbeta1-4GlcNAcbeta1-3]Galbeta1-4GlcNAcbeta1-3Gal-ol + Galbeta1-4GlcNAcbeta1-6[Galbeta1-4GlcNAcbeta1-3]Galbeta1-4GlcNAcbeta1-3Gal-ol + Fucalpha1-2Galbeta1-4GlcNAcbeta1-6[GlcNAcbeta1-3]Galbeta1-4GlcNAcbeta1-3Gal-ol + Fucalpha1-2Galbeta1-4GlcNAcbeta1-6[Galbeta1-4GlcNAcbeta1-3]Galbeta1-4GlcNAcbeta1-3Gal-ol + Fucalpha1-2Galbeta1-4GlcNAcbeta1-6[Fucalpha1-2Galbeta1-4GlcNAcbeta1-3]Galbeta1-4GlcNAcbeta1-3Gal-ol (desialylated human blood group O erythrocyte glycopeptide; product: characterization of the oligosaccharides)

Scudder, P.; Hanfland, P.; Uemura, K.i.; Feizi, T. endo-beta-D-Galactosidases of Bacteroides fragilis and Escherichia freundii hydrolyzes linear but not branched oligosaccharide domains of glycolipids of the neolacto series (1984), J. Biol. Chem., 259, 6586-6592.
Organisms: Bacteroides fragilis, Citrobacter freundii
Substrates and products: hydrolyzes linear but not branched oligosaccharide domains of glycolipids of the neolacto series. At an optimal concentration of detergent the endo-beta-galactosidase susceptibility of the GlcNAcbeta1-3Galbeta1-4Glc sequence near the ceramide moiety of the branched glycolipids is similar to that of the corresponding sequence in the linear glycolipids [Bacteroides fragilis, Citrobacter freundii]

Ito, N.; Kawahara, S.; Hirano, Y.; Morimura, Y.; Nakajima, K.; Uchida, K.; Hirota, T. Localization of blood-group-related linear poly-N-acetyllactosamine structure in different human tissues by Griffonia simplicifolia agglutinin-II staining following endo-beta-galactosidase digestion (1994), Histochem. J., 26, 327-336.
Organisms: Citrobacter freundii
Application: analysis (endo-beta-galactosidase-Griffonia-simplicifolia-agglutinin-II-staining procedure into carbohydrate histochemistry of human tissues. The procedure may provide a powerful tool for analysing the backbone structures carrying the blood-group-related antigens in tissue sections)

Murata, T.; Hattori, T.; Amarume, S.; Koichi, A.; Usui, T. Kinetic studies on endo-b-galactosidase by a novel colorimetric assay and synthesis of N-acetyllactosamine-repeating oligosaccharide beta-glycosides using its transglycosylation activity (2003), Eur. J. Biochem., 270, 3709-3719.
Organisms: Bacteroides fragilis, Citrobacter freundii
Substrates and products: Galbeta1-3GlcNAcbeta1-3Galbeta1-4Glcbeta-p-nitrophenol + H2O -> Galbeta1-3GlcNAcbeta1-3Galbeta + Glcbeta-p-nitrophenol [Bacteroides fragilis, Citrobacter freundii]; Galbeta1-4GlcNAcbeta1-3Galbeta1-4Glcbeta-p-nitrophenol + H2O -> Galbeta1-4GlcNAcbeta1-3Galbeta + Glcbeta-p-nitrophenol [Bacteroides fragilis, Citrobacter freundii]; Galbeta1-4GlcNAcbeta1-3Galbeta1-4GlcNAcbeta-p-nitrophenol + H2O -> Galbeta1-4GlcNAcbeta1-3Galbeta + GlcNAcbeta-p-nitrophenol [Bacteroides fragilis, Citrobacter freundii]; Galbeta1-6GlcNAcbeta1-3Galbeta1-4Glcbeta-p-nitrophenol + H2O -> Galbeta1-6GlcNAcbeta1-3Galbeta + Glcbeta-p-nitrophenol [Bacteroides fragilis, Citrobacter freundii]; GlcNAcbeta1-3Galbeta1-4Glc-p-nitrophenol + H2O -> GlcNAcbeta1-3Galbeta + Glc-p-nitrophenol [Bacteroides fragilis, Citrobacter freundii]; GlcNAcbeta1-3Galbeta1-4GlcNAcbeta-p-nitrophenol + H2O -> GlcNAcbeta1-3Galbeta + GlcNAcbeta-p-nitrophenol [Bacteroides fragilis, Citrobacter freundii]; GlcNAcbeta1-3Galbeta1-4GlcNAcbeta-p-nitrophenol + H2O -> GlcNAcbeta1-3Galbeta1-4GlcNAcbeta1-3Galbeta1-4GlcNAcbeta-p-nitrophenol + GlcNAcbeta1-3Galbeta1-4GlcNAcbeta1-3Galbeta1-4GlcNAcbeta1-3Galbeta1-4GlcNAcbeta-p-nitrophenol (transglycosylation activity at high substrate concentration (8.4%)) [Bacteroides fragilis, Citrobacter freundii]; keratan sulfate + H2O -> ? [Bacteroides fragilis, Citrobacter freundii]

Ogawa, H.; Muramatsu, H.; Kobayashi, T.; Morozumi, K.; Yokoyama, I.; Kurosawa, N.; Nakao, A.; Muramatsu, T. Molecular cloning of endo-beta-galactosidase C and its application in removing alpha-galactosyl xenoantigen from blood vessels in the pig kidney (2000), J. Biol. Chem., 275, 19368-19374.
Organisms: Clostridium perfringens
Substrates and products: alpha-galactosyl antigen + H2O -> ? (erythrocyte from pig); Galalpha1-3Galbeta1-4GlcNAcbeta1-3Galbeta1-4Glc + H2O -> Galalpha1-3Galbeta + GlcNAcbeta1-3Galbeta1-4Glc
Cloning: expression in Escherichia coli

Rigden, D.J. Analysis of glycoside hydrolase family 98: catalytic machinery, mechanism and a novel putative carbohydrate binding module (2005), FEBS Lett., 579, 5466-5472.
Organisms: Clostridium perfringens
Subunits: the enzyme contains a central catalytic TIM barrel domain, the GH98 catalytic domain, and two other domains, domain organization, overview
Cloning: DNA and amino acid sequence determination and analysis

Anderson, K.M.; Ashida, H.; Maskos, K.; Dell, A.; Li, S.C.; Li, Y.T. A clostridial endo-beta-galactosidase that cleaves both blood group A and B glycotopes: the first member of a new glycoside hydrolase family, GH98 (2005), J. Biol. Chem., 280, 7720-7728.
Organisms: Clostridium perfringens, Clostridium perfringens ATCC 10543
Substrates and products: blood group A glycoconjugate + H2O -> ? (substrate from human erythrocytes and from porcine gastric mucin, liberation of the A trisaccharide GalNAcalpha(1-3)fucosealpha(1-2)galactose, product identification by NMR) [Clostridium perfringens, Clostridium perfringens ATCC 10543]; blood group B glycoconjugate + H2O -> ? (substrate from human erythrocytes and human ovarian cyst, liberation of the B trisaccharide Galalpha(1-3)fucosealpha(1-2)galactose, product identification by NMR) [Clostridium perfringens, Clostridium perfringens ATCC 10543]
Specific activity: 2894 µmol/min/mg (purified native enzyme) [Clostridium perfringens]
pH optimum: 5.5 (assay at) [Clostridium perfringens]
Temperature optimum: 37 °C (assay at) [Clostridium perfringens]
Cloning: gene eabC, DNA and amino acid sequence determination and analysis, functional overexpression of His-tagged enzyme in Escherichia coli strain BL21(DE3) [Clostridium perfringens]
Purification: native enzyme from strain ATCC 10543, by gel filtration, ion exchange, adsorption, and concanavalin A affinity chromatography, and another step of ion exchange chromatography, 2630fold to homogeneity, recombinant His-tagged enzyme by nickel affinity chromatography [Clostridium perfringens]

Misawa, M.; Watanabe, S.; Ihara, S.; Muramatsu, T.; Matsuzaki, T. Accelerated proliferation and abnormal differentiation of epidermal keratinocytes in endo-beta-galactosidase C transgenic mice (2008), Glycobiology, 18, 20-27.
Organisms: Clostridium perfringens
Variants: mice expressing the enzyme systemically have rough and flaky skin which becomes detectable around 5 days after birth and becomes obscure by 2 weeks after birth. In transgenic mice, proliferating keratinocytes increase approximately 3fold in epidermis compared to wild-type. In transgenic epidermis, the expression domain of cytokeratin 14 increases from 1-2 layers to 4-5 layers and co-expresses with cytokeratin 6 and 10 in the upper layers. Transgenic mice also show delayed development of the barrier function around 8 days postnatal, and acquire the function by 12 days postnatal
Cloning: expression in Mus musculus
Application: medicine (the absence of the alphaGal epitope or the exposed N-acetylglucosamine terminal in transgenic mice expressing the enzyme can play a critical role in the proliferation of basal keratinocytes and differentiation of them into the spinous cells)

Watanabe, S.; Misawa, M.; Matsuzaki, T.; Sakurai, T.; Muramatsu, T.; Yokomine, T.A.; Sato, M. Production and characterization of transgenic mice systemically expressing endo-beta-galactosidase C (2008), Glycobiology, 18, 9-19.
Organisms: Clostridium perfringens
Variants: transgenic expression of enzyme in mouse results in dramaitc reduction in the expression of the alphaGal epitope. Mice show abnormal phenotypes, such as occasional death immediately after birth, growth retardation, and transient skin lesions
Cloning: expression in Mus musculus

Gregg, K.J.; Finn, R.; Abbott, D.W.; Boraston, A.B. Divergent modes of glycan recognition by a new family of carbohydrate-binding modules (2008), J. Biol. Chem., 283, 12604-12613.
Organisms: Clostridium perfringens
Substrates and products: Galalpha(1-3)[Fucalpha(1-2)]Galbeta(1-4)GlcNAcbeta-CH2-CH2-N3 + H2O -> ? (analog of blood group B antigen); GalNAcalpha(1-3)[Fucalpha(1-2)]Galbeta(1-4)GlcNAcbeta-CH2-CH2-N3 + H2O -> ? (analog of blood group A antigen)
Specific activity: 2-3fold preference for blood group A antigen
Crystal structure: hanging drop vapor diffusion method, 18°C
Purification: immobilized metal affinity chromatography

Kobayashi, T.; Liu, D.; Ogawa, H.; Miwa, Y.; Nagasaka, T.; Maruyama, S.; Li, Y.T.; Onishi, A.; Iwamoto, M.; Kuzuya, T.; Kadomatsu, K.; Uchida, K.; Nakao, A. Removal of blood group A/B antigen in organs by ex vivo and in vivo administration of endo-beta-galactosidase (ABase) for ABO-incompatible transplantation (2009), Transpl. Immunol., 20, 132-138.
Organisms: Clostridium perfringens
Substrates and products: Galalpha(1-3)[Fucalpha(1-2)]Galbeta(1-4)GlcNAcbeta-R + H2O -> Galalpha(1-3)[Fucalpha(1-2)]Gal + GlcNAcbeta-R (analog of blood group B antigen, digested more effciently than the blood group A analog); GalNAcalpha(1-3)[Fucalpha(1-2)]Galbeta(1-4)GlcNAcbeta-R + H2O -> GalNAcalpha(1-3)[Fucalpha(1-2)]Gal + GlcNAcbeta-R (analog of blood group A antigen)
Specific activity: 1500 µmol/min/mg (still acitve after 500-fold dilution of the enzyme)
Localisation: soluble
Thermal stability: 4 °C (stable at 4°C)
Cloning: expression in Escherichia coli BL-21
Purification: nickel-nitrilotriacetic acid column
Application: medicine (for ABO-incomatible transplantation)

Shaikh, F.A.; Randriantsoa, M.; Withers, S.G. Mechanistic analysis of the blood group antigen-cleaving endo-beta-galactosidase from Clostridium perfringens (2009), Biochemistry, 48, 8396-8404.
Organisms: Clostridium perfringens
Natural substrates and products: blood group A glycoconjugate + H2O -> ?; blood group B glycoconjugate + H2O -> ?
Substrates and products: 2,4-dinitrophenyl 2-acetamido-2-deoxy-D-galactopyranosyl-(1,3)-[alpha-L-fucopyranosyl-(1,2)]-beta-D-galactopyranoside + H2O -> ?
KM: 0.064 mM for 2,4-dinitrophenyl 2-acetamido-2-deoxy-D-galactopyranosyl-(1,3)-[alpha-L-fucopyranosyl-(1,2)]-beta-D-galactopyranoside (wild type enzyme, at pH 6.0 and 37°C); 0.31 mM for 2,4-dinitrophenyl 2-acetamido-2-deoxy-D-galactopyranosyl-(1,3)-[alpha-L-fucopyranosyl-(1,2)]-beta-D-galactopyranoside (mutant enzyme E354A, at pH 6.0 and 37°C); 0.59 mM for 2,4-dinitrophenyl 2-acetamido-2-deoxy-D-galactopyranosyl-(1,3)-[alpha-L-fucopyranosyl-(1,2)]-beta-D-galactopyranoside (mutant enzyme E467A, at pH 6.0 and 37°C); 0.61 mM for 2,4-dinitrophenyl 2-acetamido-2-deoxy-D-galactopyranosyl-(1,3)-[alpha-L-fucopyranosyl-(1,2)]-beta-D-galactopyranoside (mutant enzyme D429A, at pH 6.0 and 37°C)
kcat: 0.17 s-1 for 2,4-dinitrophenyl 2-acetamido-2-deoxy-D-galactopyranosyl-(1,3)-[alpha-L-fucopyranosyl-(1,2)]-beta-D-galactopyranoside (mutant enzyme E354A, at pH 6.0 and 37°C); 1.35 s-1 for 2,4-dinitrophenyl 2-acetamido-2-deoxy-D-galactopyranosyl-(1,3)-[alpha-L-fucopyranosyl-(1,2)]-beta-D-galactopyranoside (mutant enzyme D429A, at pH 6.0 and 37°C); 1.55 s-1 for 2,4-dinitrophenyl 2-acetamido-2-deoxy-D-galactopyranosyl-(1,3)-[alpha-L-fucopyranosyl-(1,2)]-beta-D-galactopyranoside (mutant enzyme E467A, at pH 6.0 and 37°C); 1.75 s-1 for 2,4-dinitrophenyl 2-acetamido-2-deoxy-D-galactopyranosyl-(1,3)-[alpha-L-fucopyranosyl-(1,2)]-beta-D-galactopyranoside (wild type enzyme, at pH 6.0 and 37°C)
kcat/KM: 5.33 mM-1 s-1 for 2,4-dinitrophenyl 2-acetamido-2-deoxy-D-galactopyranosyl-(1,3)-[alpha-L-fucopyranosyl-(1,2)]-beta-D-galactopyranoside (mutant enzyme E354A, at pH 6.0 and 37°C); 21.67 mM-1 s-1 for 2,4-dinitrophenyl 2-acetamido-2-deoxy-D-galactopyranosyl-(1,3)-[alpha-L-fucopyranosyl-(1,2)]-beta-D-galactopyranoside (mutant enzyme D429A, at pH 6.0 and 37°C); 26.67 mM-1 s-1 for 2,4-dinitrophenyl 2-acetamido-2-deoxy-D-galactopyranosyl-(1,3)-[alpha-L-fucopyranosyl-(1,2)]-beta-D-galactopyranoside (mutant enzyme E467A, at pH 6.0 and 37°C)
Variants: D429A (the mutants shows reduced activity compared to the wild type enzyme); D453A (the mutation results in complete loss of activity); E354A (the activity of the E354A mutant with nonactivated natural substrates is 1100fold lower than that of the wild type enzyme, while its activity is only 10fold lower when assayed with 2,4-dinitrophenyl-beta-A-trisaccharide); E467A (the mutants shows slightly reduced activity compared to the wild type enzyme); E506A (the mutation results in complete loss of activity)
Molecular weight: 88000 Da (SDS-PAGE)
Cloning: expressed in Escherichia coli BL21(DE3) cells
Purification: HisTrap column chromatography and MonoQ column chromatography

Higgins, M.A.; Whitworth, G.E.; El Warry, N.; Randriantsoa, M.; Samain, E.; Burke, R.D.; Vocadlo, D.J.; Boraston, A.B. Differential recognition and hydrolysis of host carbohydrate antigens by Streptococcus pneumoniae family 98 glycoside hydrolases (2009), J. Biol. Chem., 284, 26161-26173.
Organisms: Streptococcus pneumoniae, Streptococcus pneumoniae SP3-BS71
Substrates and products: blood group A glycoconjugate + H2O -> ? (Sp3GH98 is specific for the Galbeta1-4GlcNAc (type 2 core chain) linkage over either the Galbeta1-3GlcNAc (type 1 core chain) linkage or the Galbeta1-3GalNAc (type 4 core chain) and liberates the terminal GalNAcalpha1-3(Fucalpha1-2)Gal trisaccharide of the A antigen) [Streptococcus pneumoniae, Streptococcus pneumoniae SP3-BS71]; blood group B glycoconjugate + H2O -> ? (Sp3GH98 is specific for the Galbeta1-4GlcNAc (type 2 core chain) linkage over either the Galbeta1-3GlcNAc (type 1 core chain) linkage or the Galbeta1-3GalNAc (type 4 core chain) and liberates the terminal Galalpha1-3(Fucalpha1-22)Gal trisaccharide of the B antigen) [Streptococcus pneumoniae, Streptococcus pneumoniae SP3-BS71]; LewisY tetrasaccharide + H2O -> ? (Sp4GH98 is able to hydrolyze the Galbeta1-4GalNAc linkage within the LewisY antigen) [Streptococcus pneumoniae, Streptococcus pneumoniae SP3-BS71]; Sp3GH98 does not cleave the LewisY tetrasaccharide [Streptococcus pneumoniae, Streptococcus pneumoniae SP3-BS71]
KM: 0.44 mM for blood group A glycoconjugate (at 37°C) [Streptococcus pneumoniae]; 0.57 mM for blood group B glycoconjugate (at 37°C) [Streptococcus pneumoniae]
kcat: 4.67 s-1 for blood group A glycoconjugate (at 37°C) [Streptococcus pneumoniae]; 11.17 s-1 for blood group B glycoconjugate (at 37°C) [Streptococcus pneumoniae]
kcat/KM: 0.43 mM-1 s-1 for LewisY tetrasaccharide (at 37°C) [Streptococcus pneumoniae]; 10.67 mM-1 s-1 for blood group A glycoconjugate (at 37°C) [Streptococcus pneumoniae]; 20 mM-1 s-1 for blood group B glycoconjugate (at 37°C) [Streptococcus pneumoniae]
Crystal structure: hanging drop vapor diffusion method, using 17% (v/v) polyethylene glycol 3350, 0.2 M ammonium sulfate, and 0.1 M sodium acetate trihydrate, pH 4.8 [Streptococcus pneumoniae]
Cloning: expressed in Escherichia coli BL21(DE3) cells [Streptococcus pneumoniae]
Purification: Ni-NTA column chromatography and Sephacryl S-200 gel filtration [Streptococcus pneumoniae]

Watanabe, S.; Misawa, M.; Matsuzaki, T.; Sakurai, T.; Muramatsu, T.; Sato, M. A novel glycosylation signal regulates transforming growth factor beta receptors as evidenced by endo-beta-galactosidase C expression in rodent cells (2011), Glycobiology, 21, 482-492.
Organisms: Clostridium perfringens
Substrates and products: endo-beta-galactosidase C cleaves Galbeta1-4GlcNAc linkage and is capable of digesting alphaGal epitopes comprising two galactosyl residues at the distal end of the glycan
Function: physiological function (endo-beta-galactosidase C overexpression results in accelerated proliferation of mouse NIH3T3 fibroblasts)
Cloning: expressed in NIH3T3 cells

Kwan, D.H.; Ernst, S.; Koetzler, M.P.; Withers, S.G. Chemoenzymatic synthesis of a type 2 blood group A tetrasaccharide and development of high-throughput assays enables a platform for screening blood group antigen-cleaving enzymes (2015), Glycobiology, 25, 806-811 .
Organisms: unidentified
pH optimum: 7.4 (assay at)
Temperature optimum: 30 °C (assay at)
Application: a highly sensitive fluorescence-based high-throughput assay for both endo-beta-galactosidase and activity specific for the oligosaccharide structure of the blood group A antigen is developed. The potential to use this assay is demostrated to screen the expressed gene products of metagenomic libraries in the search for efficient blood group antigen-cleaving enzymes

Enzyme: EC 3.2.1.102: blood-group-substance endo-1,4-beta-galactosidase.
Class: Hydrolases > Glycosylases > Glycosidases, i.e. enzymes that hydrolyse O- and S-glycosyl compounds
Synonyms: More, endo-beta-galactosidase, galactosidase, endo-beta-, endo-beta-galactosidase DII, blood group glycotope-cleaving endo-beta-galactosidase, blood group A- and B-cleaving endo-beta-galactosidase, E-ABase, ABase, GH98CBM51, blood group A/B antigen-specific endo-beta-galactosidase, blood group antigen-cleaving endo-beta-galactosidase, EABase, inverting endo-beta-galactosidase, Sp3GH98, Sp4GH98, endo-beta-galactosidase C, EndoGalC
Fukuda 1985, Names used: endo-beta-galactosidase DII
Rigden 2005, Names used: blood group A- and B-cleaving endo-beta-galactosidase; blood group glycotope-cleaving endo-beta-galactosidase; the enzyme belongs to the GH98 family
Anderson 2005, Protein: eabC (Q6RUF5) (strain 13, gene eabC) [Clostridium perfringens, Clostridium perfringens ATCC 10543]
Anderson 2005, Names used: blood group A- and B-cleaving endo-beta-galactosidase [Clostridium perfringens]; E-ABase [Clostridium perfringens]; the enzyme belongs to the GH98 family [Clostridium perfringens]
Misawa 2008, Protein: expression in Mus musculus
Watanabe 2008, Protein: expression in Mus musculus
Gregg 2008, Protein: strain ATCC 10543
Gregg 2008, Names used: blood group A/B antigen-specific endo-beta-galactosidase; GH98CBM51
Kobayashi 2009, Names used: ABase; endo-beta-galactosidase
Shaikh 2009, Protein: strain ATCC 10543
Shaikh 2009, Names used: blood group antigen-cleaving endo-beta-galactosidase; EABase; inverting endo-beta-galactosidase
Higgins 2009, Names used: endo-beta-galactosidase [Streptococcus pneumoniae]; Sp3GH98 [Streptococcus pneumoniae]; Sp4GH98 [Streptococcus pneumoniae]
Watanabe 2011, Names used: endo-beta-galactosidase C; EndoGalC
Kwan 2015, Names used: EABase